Relations of Homo sapiens SPEF2 in Comparative Toxicogenomics Database, through Pathway Commons
This database curates links between chemicals and genes. Its gene-to-gene pairs are inferred by rule, often only because both genes are linked to the same chemical, so the cited papers may not show a direct effect.

SPEF2 has its expression controlled by NOG [PMID 27188386].
SPEF2 is affected by acrylamide [PMID 32763439]; amiodarone [PMID 19774075]; aristolochic acid A [PMID 33212167]; benzo[a]pyrene [PMID 27901495]; butanal [PMID 26079696]; cadmium atom [PMID 35301059]; copper(II) sulfate [PMID 19549813]; dorsomorphin [PMID 27188386]; formaldehyde [PMID 27905399]; gold molecular entity [PMID 34973136]; methylmercury chloride [PMID 28001369]; pentanal [PMID 26079696]; sodium arsenite [PMID 34032870, 37682722]; trichostatin A [PMID 28542535]; valproic acid [PMID 26272509, 27188386, 28001369].